Type: synthetic organic

Targets:
ASIC1 [Asic1] (channel blocker, non-selective; pIC50 5.7; rat; ASIC1a; PMID 16061325)
ASIC2 [ASIC2] (channel blocker, non-selective; pIC50 4.5; human; PMID 16061325)
ASIC3 [ASIC3] (channel blocker; pIC50 6.0; human; PMID 22778804)

Ligand: A-317567